Potential Role for HUWE1 in Modulating Cisplatin Sensitivity
A Potential Role for HUWE1 in Modulating Cisplatin Sensitivity. Stijn Wenmaekers, et al. Cells. 2021 May;10(5):1262. PMC8160634, F4

HUWE1 influences the intrinsic apoptotic pathway. (1) In response to irreparable DNA damage, p53 is activated via ATM-mediated phosphorylation and HAT-mediated acetylation. HDAC2 inhibits acetylation of p53. The pro-apoptotic BAK/BAX are stimulated by p53 activation and via p53 independent mechanisms. This subsequently results in mitochondrial pore formation and the cytoplasmatic release of cyt c to effectuate apoptosis. The anti-apoptotic Mcl-1 inhibits BAK/BAX. (2) HUWE1 negatively regulates p53, Mcl-1, and HDAC2 via polyubiquitination. HUWE1 positively regulates ATM phosphorylation via polyubiquitination. HUWE1 depletion could result in cellular immortalization and resistance to platins via target overexpression and subsequent ineffective activation of the intrinsic apoptotic pathway.

Automatic matches of the figure's words to Homo sapiens gene names (unchecked): ATM, MEI1, HDAC2, HUWE1
